Type: synthetic organic

Targets:
1. AT2 receptor [AGTR2] (antagonist, selective; pIC50 8.5-9.3; human; PMID 24507377, 23489258, 24507378)
2. AT2 receptor [AGTR2] (antagonist, selective; pKd 7.4; human; PMID 35917342)
3. AT2 receptor [Agtr2] (antagonist; pIC50 7.5; rat; PMID 23489258)

Ligand: olodanrigan